Automatic matches of the figure's words to Homo sapiens gene names (unchecked): VEGFA, SMAD5, IHH

Caption: RA regulation of reciprocal interactions between the visceral endoderm and mesoderm that control endothelial cell growth and vascular remodeling. (A) In the wild-type (WT) yolk sac, maternally derived retinol is taken up by the visceral endoderm from the trophoblast sinuses, where it is converted into active RA by Raldh2. RA targets endothelial cells within the mesoderm through RARα1 and RARα2 and promotes Fn transcription and production via the TGF-β1 pathway. ECM proteins dually regulate endothelial cell proliferation through different integrin receptors. Integrin αvβ3-Vn interactions induce proliferation by enhancing Flk-1 phosphorylation and activation of ERK1/2. Conversely, integrin α5β1-Fn interactions inhibit endothelial cell proliferation. Fn deposition between the visceral endoderm and mesoderm layers is also required for visceral endoderm maintenance and continued production of factors essential for vascular remodeling (qk, VEGF-A, IHH, bFGF) and barrier function (Cldn7). (B) In the Raldh2-/- yolk sac, RA can not be synthesized from retinol resulting in down-regulation of TGF-β and Fn. Furthermore, integrin α5 is specifically decreased leading to increased αv-Vn-mediated activation of ERK1/2 and uncontrolled endothelial cell proliferation. Reduced Fn deposition between mesoderm and visceral endoderm also results in increased apoptosis of extraembryonic visceral endoderm, which is concomitant with decreased production of soluble signals required for vascular remodeling.
Paper: Signaling hierarchy downstream of retinoic acid that independently regulates vascular remodeling and endothelial cell proliferation. Brenda L. Bohnsack, et al. Genes Dev. 2004 Jun 1;18(11):1345-1358. PMC420359, F8
Pathway figure: RA regulation of reciprocal interactions between the visceral endoderm and mesoderm that control endothelial cell growth and vascular remodeling
